RHEA:11000: N-carbamoyl-D-amino-acid hydrolase

Enzyme classification: EC 3.5.1.77, N-carbamoyl-D-amino-acid hydrolase
Equation: an N-carbamoyl-D-amino acid + H2O + 2 H(+) = a D-alpha-amino acid + NH4(+) + CO2
Left side:
- an N-carbamoyl-D-amino acid [N-carbamoyl-D-α-amino acid anion]: CHEBI:85602; formula C3H4N2O3R, charge -1; SMILES *[C@@H](NC(N)=O)C(=O)[O-]
- H2O [water]: CHEBI:15377; formula H2O, charge 0; SMILES O
- 2 x H(+) [hydron]: CHEBI:15378; formula H, charge 1; SMILES [H+]
Right side:
- a D-alpha-amino acid [D-α-amino acid zwitterion]: CHEBI:59871; formula C2H4NO2R, charge 0; SMILES *[C@@H]([NH3+])C(=O)[O-]
- NH4(+) [ammonium]: CHEBI:28938; formula H4N, charge 1; SMILES [NH4+]
- CO2 [carbon dioxide]: CHEBI:16526; formula CO2, charge 0; SMILES O=C=O
Reaction SMILES (left to right): *[C@@H](NC(N)=O)C(=O)[O-].[H]O[H].[H+].[H+]>>*[C@@H]([NH3+])C(=O)[O-].[H][N+]([H])([H])[H].O=C=O
Status: approved, chemically balanced.
Gene Ontology function: GO:0047417 N-carbamoyl-D-amino acid hydrolase activity
Cross-references: MetaCyc 3.5.1.77-RXN; KEGG R02190

Enzymes curated in Swiss-Prot (3 proteins, 3 organisms):
- Ensifer adhaerens (Sinorhizobium morelense): N-carbamoyl-D-amino acid hydrolase (Q5S260; experimental; PMID:16546310)
- Agrobacterium radiobacter: N-carbamoyl-D-amino acid hydrolase (Q44185)
- Agrobacterium sp. (strain KNK712): N-carbamoyl-D-amino acid hydrolase (P60327)

Literature: PMID:11849938, PMID:8462543, PMID:16650857
